A biochemical reaction

## Equation
Acetyl-CoA + D-Tryptophan <=> CoA + N-Acetyl-D-tryptophan

## Compounds
- CoA (C00010, C21H36N7O16P3S)
- Acetyl-CoA (C00024, C23H38N7O17P3S)
- D-Tryptophan (C00525, C11H12N2O2)
- N-Acetyl-D-tryptophan (C03137, C13H14N2O3)

## Substrate-product pairs
- CoA / Acetyl-CoA (RC00004)
- D-Tryptophan / N-Acetyl-D-tryptophan (RC00064)

Name of this reaction: acetyl-CoA:D-tryptophan N-acetyltransferase
KEGG reaction R02481

## Enzymes
- D-tryptophan N-acetyltransferase (EC 2.3.1.34)

## Cross-references
- RHEA: 10063
